# wingless-type MMTV integration site family, member 11
KEGG ortholog K01384
Symbol: WNT11

Pathways
* mTOR signaling pathway (map04150)
* Wnt signaling pathway (map04310)
* Hippo signaling pathway (map04390)
* Cadherin signaling (map04519)
* Signaling pathways regulating pluripotency of stem cells (map04550)
* Melanogenesis (map04916)
* Cushing syndrome (map04934)
* Alzheimer disease (map05010)
* Pathways of neurodegeneration - multiple diseases (map05022)
* Human papillomavirus infection (map05165)
* Pathways in cancer (map05200)
* Proteoglycans in cancer (map05205)
* Basal cell carcinoma (map05217)
* Breast cancer (map05224)
* Hepatocellular carcinoma (map05225)
* Gastric cancer (map05226)

Functional classification
* KEGG Orthology (KO) > Brite Hierarchies > Protein families: signaling and cellular processes > Glycosaminoglycan binding proteins
* Glycosaminoglycan binding proteins > Heparan sulfate / Heparin > Morphogens

Genes in model organisms
* Homo sapiens (human): WNT11
* Mus musculus (house mouse): Wnt11
* Rattus norvegicus (rat): Wnt11
* Danio rerio (zebrafish): wnt11, wnt11f2

Cross-references
* GO: 0005109

References
* Kirikoshi H et al. Molecular cloning and characterization of human WNT11. Int J Mol Med 8:651-6 (2001) doi:10.3892/ijmm.8.6.651
* Matthews HK et al. Wnt11r is required for cranial neural crest migration. Dev Dyn 237:3404-9 (2008) doi:10.1002/dvdy.21758
